Organism: Mus musculus

Receptors in cell-cell communication lists:
Icos (Inducible T-cell costimulator): listed by Baccin 2020, CellChatDB v2, CellTalkDB, ConnectomeDB2025, LIANA mouse consensus, NicheNet v1; ICOS signalling; cell-cell contact; membrane ligand; curators' verdict: correct; PMID 23954143, 10657606, 10744980, 10617205
Cd28 (T-cell-specific surface glycoprotein CD28): listed by CellChatDB v2, CellTalkDB, ConnectomeDB2025, LIANA mouse consensus, NicheNet v1; ICOS signalling; cell-cell contact; KEGG: mmu04514; inferred from the human pair; PMID 11123268, 21530327
Ctla4 (Cytotoxic T-lymphocyte protein 4): listed by CellChatDB v2, ConnectomeDB2025, LIANA mouse consensus, NicheNet v1; ICOS signalling; cell-cell contact; KEGG: mmu04514; inferred from the human pair; PMID 21530327

Ligand: Icosl